Encenicline hydrochloride (USAN)
KEGG drug D10702

[Properties]
  Formula: C16H17ClN2OS. HCl
  Exact mass: 356.0517
  Mol weight: 357.30

[Efficacy]
  Antipsychotic, Nootropic, Nicotinic acetylcholine receptor partial agonist

[Targets]
  CHRNA7

[Classification]
  Target-based classification of drugs > Ion channels > Ligand-gated ion channels > Acetylcholine (nicotinic) > CHRNA7

[Comment]
  Treatment of cognitive disorders
  Chemical structure group: DG01852

[Cross-references]
  CAS: 550999-74-1
  PubChem: 254741663
